Curated chemical-gene interactions, Comparative Toxicogenomics Database
Organism: Homo sapiens

Interactions in context:
- ACHE protein results in increased hydrolysis of the compound (PMID 22407886)
- huperzine A inhibits the reaction [ACHE protein results in increased hydrolysis of the compound] (PMID 22407886)
- BCHE protein results in increased hydrolysis of the compound (PMID 21802514, 22407886, 22922115)
- BCHE protein results in increased metabolism of the compound (PMID 19699221, 23123248, 25054547)
- [BCHE protein results in increased metabolism of the compound] which results in increased chemical synthesis of Thiocholine (PMID 19699221)
- butyrylcholine inhibits the reaction [BCHE protein results in increased hydrolysis of the compound] (PMID 31247192)
- Cholinesterase Inhibitors inhibits the reaction [BCHE protein results in increased hydrolysis of the compound] (PMID 22922115)
- Dibucaine inhibits the reaction [BCHE protein results in increased metabolism of the compound] (PMID 27109752)
- Echothiophate Iodide inhibits the reaction [BCHE protein results in increased hydrolysis of the compound] (PMID 21802514)
- Isoflurophate inhibits the reaction [BCHE protein results in increased hydrolysis of the compound] (PMID 32278739)
- N,N'-monomethylenebis(pyridiniumaldoxime) inhibits the reaction [Sarin analog inhibits the reaction [BCHE protein results in increased hydrolysis of the compound]] (PMID 21802514)
- pralidoxime inhibits the reaction [Isoflurophate inhibits the reaction [BCHE protein results in increased hydrolysis of the compound]] (PMID 32278739)
- pralidoxime inhibits the reaction [Sarin analog inhibits the reaction [BCHE protein results in increased hydrolysis of the compound]] (PMID 21802514)
- profenamine inhibits the reaction [BCHE protein results in increased hydrolysis of the compound] (PMID 32278739)
- Sarin analog inhibits the reaction [BCHE protein results in increased hydrolysis of the compound] (PMID 21802514)
- Sodium Fluoride inhibits the reaction [BCHE protein results in increased metabolism of the compound] (PMID 27109752)

Compound: Butyrylthiocholine (MeSH D002092)
